One subsystem of OptFlux repository model iCM925, a genome-scale metabolic model of an organism that the file does not name: 1 reaction and 3 genes.

1. 2-isopropylmalate synthase, EC 2.3.3.13
   3mob + accoa + h2o => 3c3hmp + coa + h  (cytoplasm)
   Genes: Cbei_0213 or Cbei_2175 or Cbei_2011

Subsystem: Pyruvate metabolism /// Valine, leucine and isoleucine biosynthesis